Organism: Homo sapiens

Regulation collected from pathway and interaction resources:
EGR1 (Early growth response protein 1) induces transcription of [this gene product] [ENCODE-proximal, ExTRI, HOCOMOCO, JASPAR, PAZAR, TRRUST, DoRothEA confidence A; PMID 21224049, 21983072]
Binding partners, no direction known: [this gene product] [HINT, HuRI, IntAct; PMID 16698791, 30016091, 30275041, 31427399, 25416956, 31515488, 32296183]

Intercellular roles and location: intracellular, receptor
NetPath pathways: Thyroid-stimulating hormone (TSH)

Target: GGPS1
Identifier: O95749
Protein name: Geranylgeranyl pyrophosphate synthase